Curated chemical-gene interactions, Comparative Toxicogenomics Database
Organism: Mus musculus

The compound results in increased expression of protein:
- Prkca, Prkcd, Prkcz (PMID 12626342)

The compound binds to protein:
- Prkcd, Prkce (PMID 8106444)

The compound results in increased cleavage of protein:
- Casp9 (PMID 12626342)

The compound results in increased activity of protein:
- Mmp9 (PMID 14593496)

The compound affects the localization of protein:
- Prkcd (PMID 12057904)

Interactions in context:
- rottlerin inhibits the reaction [the compound results in increased cleavage of CASP9 protein] (PMID 12626342)
- Quercetin inhibits the reaction [the compound results in increased activity of MMP9 protein] (PMID 14593496)

Effects on cell and tissue processes:
- the compound inhibits the reaction [Quercetin results in decreased cell migration], in Skin, Cell Line, Tumor (PMID 14593496)

Compound: Phorbol 12,13-Dibutyrate (MeSH D015240)
